Relations of Homo sapiens DDX54 in Comparative Toxicogenomics Database, through Pathway Commons
This database curates links between chemicals and genes. Its gene-to-gene pairs are inferred by rule, often only because both genes are linked to the same chemical, so the cited papers may not show a direct effect.

DDX54 has its expression controlled by FGF2 [PMID 37664457]; TP53 [PMID 19946333].
DDX54 has its state changed by OGA.
DDX54 is affected by 17beta-estradiol [PMID 23019147]; 3',5'-cyclic UMP; CGP 52608 [PMID 28238834]; FR900359 [PMID 37730182]; N(alpha)-methyl-L-tryptophan [PMID 31054353]; Resveratrol [PMID 23557933]; aristolochic acid A [PMID 33212167]; avobenzone [PMID 31016361]; caffeine [PMID 35688186]; cisplatin [PMID 27392435]; cobalt dichloride [PMID 19376846, 24612858]; coumarin [PMID 35688186]; doxorubicin [PMID 29803840]; enzyme inhibitor [PMID 23301498]; lead(0) [PMID 19921347]; ozone [PMID 35430440]; quercetin [PMID 35688186]; ribonucleotide; sodium arsenite [PMID 34032870]; valproic acid [PMID 23179753, 29154799].
DDX54 is in a complex with RORA.